Subunit: DDX28
Organism: Homo sapiens

Complexes listed under this subunit:
1. protein complex (DDX28; DHX30; GRSF1; FASTKD2; FASTKD5): GRSF1, DHX30, FASTKD5, DDX28, FASTKD2 [CORUM; PMID 25683715]